# Marseilleviridae restriction endonuclease
KEGG ortholog K27528
